Type: protein
Organism: Homo sapiens

Curated causal relations that act on it:
- Ub:E2 (complex: E2 conjugating enzyme, Ubiquitin) up-regulates the activity of [this protein] by ubiquitination.
  Evidence (PMID 34199813; Homo sapiens): The ubiquitination process is mediated sequentially by three classes of enzymes consisting of a Ub-activating enzyme E1, a Ub-conjugating enzyme E2, and a Ub ligase E3. Ub is first activated by E1 in an adenosine 5′-triphosphate (ATP)-dependent manner t

Regulated entity: UNK
Identifier: Q9C0B0
Protein name: RING finger protein unkempt homolog